USP24: pathway-derived functional interactions
Reactome functional interaction network. Organism: Homo sapiens.

- USP24 is functionally linked, without direction, to [same complex] DDB2, TP53.